1-epi-valienol-7-phosphate kinase
KEGG ortholog K20426
Symbol: acbU
EC: 2.7.-.-

Reactions catalysed:
  1-epi-Valienol 7-phosphate <=> 1,7-Diphospho-1-epi-valienol (R11245)

Pathways:
  Acarbose and validamycin biosynthesis (map00525)
  Metabolic pathways (map01100)
  Biosynthesis of secondary metabolites (map01110)

Modules:
  Acarbose biosynthesis, sedoheptulopyranose-7P => acarbose (M00814)

References:
  Wehmeier UF and Piepersberg W. Biotechnology and molecular biology of the alpha-glucosidase inhibitor acarbose. Appl Microbiol Biotechnol 63:613-25 (2004) doi:10.1007/s00253-003-1477-2
